Organism: Homo sapiens

Steps, following the curated links (steps without a link are placed after those that make their inputs):

Step 1. SUPV3L1 unwinds double-stranded mitochondiral RNA
A dimer of SUPV3L1 and three molecules of PNPT1 form a complex called the degradosome (Wang et al. 2009). SUPV3L1 (SUV3, hSUV3) is a RNA helicase that unwinds double-stranded RNA prior to degradation of the resulting single-stranded RNA by the exonuclease PNPT1 (PNPase) (Shu et al. 2004, Dhir et al. 2018, Jain et al. 2022). In addition to preventing accumulation of double-stranded RNA, the SUPV3L1:PNPT1 complex also plays a role in eliminating R-loop structures formed during the replication process in mitochondria (Silva et al. 2018). A mutation due to a premature stop codon in SUPV3L1 causes accumulation of double-stranded mitochondrial RNA in humans (van Esveld et al. 2022).
ATP + H strand:L strand double stranded RNA => H strand transcript + L strand transcript + Pi + ADP
Location: mitochondrial matrix
Catalysed by: SUPV3L1:PNPT1, 3'-5' RNA helicase activity (active unit: SUPV3L1) (EC 5.6.2.6)
Where:
  H strand:L strand double stranded RNA = complex of H strand transcript, L strand transcript
  SUPV3L1:PNPT1 = complex of 2 SUPV3L1, 3 PNPT1
PMID: 19509288, 15096047, 30046113, 35481630, 30301808, 35023579
Leads to: step 2

Step 2. SUPV3L1:PNPT1 hydrolyzes mitochondrial RNA to yield 4-5 nucleotide oligoribonucleotides
A dimer of SUPV3L1 (SUV3, hSUV3) and three molecules of PNPT1 (PNPase) form a complex, the degradosome, that is localized with RNA adjacent to nucleoids (Borowski et al. 2013) and that unwinds double-stranded RNA (Jain et al. 2022) and exonucleolytically degrades the resulting single-stranded RNA (Wang et al. 2009, Szczesny et al. 2010, Borowski et al. 2013). PNPT1 is a 3'-5' exonuclease that produces 4-5 nucleotide RNAs called nanoRNAs (Lin et al. 2012, Szewczyk et al. 2020) which are then degraded by the REXO2 dimer (Szewczyk et al. 2020).
GRSF1 binds regions of particular RNAs that contain quadruplex G structures, interacts with SUPV3L1:PNPT1 via the RNA, and unwinds the quadruplex G to yield a single-stranded RNA that is a substrate for SUPV3L1:PNPT1 (Pietras et al. 2018). Silencing of PNPT1 (Silva et al. 2018) or a mutation that prematurely truncates the C-terminus of SUPV3L1 (van Esveld et al. 2022) causes accumulation of double-stranded RNA in mitochondria.
Substrates of SUPV3L1:PNPT1 + H2O => nanoRNA
Location: mitochondrial matrix
Catalysed by: SUPV3L1:PNPT1, 3'-5'-RNA exonuclease activity (active unit: PNPT1) (EC 3.1.13)
Inhibited by: SLIRP:LRPPRC
Where:
  Substrates of SUPV3L1:PNPT1 = any of MT-ND1 mRNA, MT-ND2 mRNA, MT-ND3 mRNA, L strand transcript, antisense MT-CYB RNA, antisense MT-ND4 RNA, antisense MT-ND5 RNA, MT-ND6 mRNA
  SLIRP:LRPPRC = complex of SLIRP, LRPPRC
PMID: 19509288, 19864255, 23221631, 22210891, 29967381, 32365187, 35481630, 30301808, 35023579
Leads to: step 3

Step 3. REXO2 hydrolyzes 4-5 nucleotide RNAs to ribonucleotides
The REXO2 dimer hydrolyzes the 4-5 nucleotide RNAs that are produced by the PNPT1 subunit of the SUPV3L1:PNPT1 complex and yields ribonucleotides (Bruni et al. 2013, Szewczyk et al. 2020, Lin et al. 2012, inferred from mouse homologs in Nicholls et al. 2019). Depletion of REXO2 causes accumulation of short (~20 nt) RNAs as well as longer noncoding RNAs transcribed from the L-strand of the mitochondrial genome (Szewczyk et al. 2020, inferred from mouse homologs in Nicholls et al. 2019).
nanoRNA + 4 H2O => 5 ribonucleotide
Location: mitochondrial matrix
Catalysed by: REXO2 tetramer, 3'-5'-RNA exonuclease activity (EC 3.1.13)
Where:
  REXO2 tetramer = complex of 4 REXO2
PMID: 23741365, 22210891, 32365187, 31588022

Step 4. GRSF1 binds RNA containing quadruplex guanosine
GRSF1 contains three RNA-binding domains, which are all required for high affinity RNA binding (Sofi et al. 2018). GRSF1 binds G-quadruplex secondary structures in RNA and promotes their melting, facilitating degradation of some RNAs by the SUPV3L1:PNPT1 complex (Pietras et al. 2018). However, GRSF1 acts to stabilize other RNAs and facilitates the translation of some mRNAs (Antonicka et al. 2013), therefore the melting of quadruplex G structures appears to have pleiotropic effects. GRSF1 also participates in processing large mitochondrial precursor transcripts to produce tRNAs, rRNAs, and mRNAs (Jourdain et al. 2013).
GRSF1 + MT-ND6 mRNA, antisense MT-CYB, MT-ND4, MT-ND5 RNA with quadruplex G => GRSF1:MT-ND6 mRNA, antisense MT-CYB, MT-ND4, MT-ND5 with quadruplex G
Location: mitochondrial matrix
Where:
  MT-ND6 mRNA, antisense MT-CYB, MT-ND4, MT-ND5 RNA with quadruplex G = any of antisense MT-CYB RNA with quadruplex G, antisense MT-ND4 RNA with quadruplex G, antisense MT-ND5 RNA with quadruplex G, MT-ND6 mRNA with quadruplex G
  GRSF1:MT-ND6 mRNA, antisense MT-CYB, MT-ND4, MT-ND5 with quadruplex G = complex of GRSF1, MT-ND6 mRNA, antisense MT-CYB, MT-ND4, MT-ND5 RNA with quadruplex G
PMID: 29288125, 23473034, 29366917, 29967381, 23473033
Leads to: step 5

Step 5. GRSF1 unwinds quadruplex G regions in RNA
GRSF1 binds regions of quadruplex G structures in specific G-rich mitochondrial mRNAs (Antonicka et al. 2013, Pietras et al. 2018) and melts the quadruplex structure to allow degradation of the resulting unstructured RNA by the SUPV3L1:PNPT1 complex, also called the degradosome (Pietras et al. 2018). GRSF1 and SUPV3L1:PNPT1 interact via the substrate RNA rather than via protein-protein interactions (Pietras et al. 2018). GRSF1 also interacts with RNase P to participate in RNA processing (Jourdain et al. 2013).
GRSF1:MT-ND6 mRNA, antisense MT-CYB, MT-ND4, MT-ND5 with quadruplex G => GRSF1 + MT-ND6 mRNA, antisense MT-CYB, MT-ND4, MT-ND5 RNA
Location: mitochondrial matrix
Catalysed by: GRSF1:MT-ND6 mRNA, antisense MT-CYB, MT-ND4, MT-ND5 with quadruplex G, G-quadruplex RNA binding (active unit: GRSF1)
Where:
  MT-ND6 mRNA, antisense MT-CYB, MT-ND4, MT-ND5 RNA = any of antisense MT-CYB RNA, antisense MT-ND4 RNA, antisense MT-ND5 RNA, MT-ND6 mRNA
PMID: 23473034, 29967381, 23473033

Step 6. SLIRP:LRPPRC binds mitochondrial RNAs
The SLIRP:LRPPRC complex (Sasarman et al. 2010, inferred from mouse homologs in Ruzzenente et al. 2012) binds throughout the mitochondrial transcriptome (Siira et al. 2017) including 12S rRNA, 16S rRNA, 13 mRNAs, and 5 precursor RNAs, and inhibits their degradation (Sasarman et al. 2010, Chujo et al. 2012, Siira et al. 2017). SLIRP:LRPPRC reduces secondary structure of RNAs and may act to expose sites for translation, stabilization, and polyadenylation (Siira et al. 2017). Mutations in LRPPRC cause French Canadian Leigh Syndrome which is characterized by neurodegeneration caused by a deficiency of cytochrome c oxidase (Sasarman et al. 2010).
SLIRP:LRPPRC + 12S rRNA,16S rRNA,MT-ATP6,8,MT-CO1,2,3,MT-ND1,2,34,4L,5,6 mRNA => SLIRP:LRPPRC:12S rRNA,16S rRNA,MT-ATP6,8,MT-CO1,2,3,MT-ND1,2,34,4L,5,6 mRNA
Location: mitochondrial matrix
Where:
  12S rRNA,16S rRNA,MT-ATP6,8,MT-CO1,2,3,MT-ND1,2,34,4L,5,6 mRNA = any of MT-RNR1 (RNA), MT-RNR2 (RNA), MT-ATP6 mRNA, MT-ATP8 mRNA, MT-CO1 mRNA, MT-CO2 mRNA, MT-CO3 mRNA, MT-CYB mRNA, MT-ND1 mRNA, MT-ND2 mRNA, MT-ND3 mRNA, MT-ND4 mRNA, MT-ND4L mRNA, MT-ND5 mRNA, MT-ND6 mRNA
  SLIRP:LRPPRC:12S rRNA,16S rRNA,MT-ATP6,8,MT-CO1,2,3,MT-ND1,2,34,4L,5,6 mRNA = complex of SLIRP:LRPPRC, 12S rRNA,16S rRNA,MT-ATP6,8,MT-CO1,2,3,MT-ND1,2,34,4L,5,6 mRNA
PMID: 29146908, 22045337, 20200222, 22661577

Participating genes (sub-pathways included) (25): FASTK, FASTKD2, FASTKD4, FASTKD5, GRSF1, LRPPRC, MT-ATP6, MT-ATP8, MT-CO1, MT-CO2, MT-CO3, MT-CYB, MT-ND1, MT-ND2, MT-ND3, MT-ND4, MT-ND4L, MT-ND5, MT-ND6, MT-RNR1, MT-RNR2, PNPT1, REXO2, SLIRP, SUPV3L1

Pathway: Mitochondrial RNA degradation
Reactome R-HSA-9836573; GO: mitochondrial RNA catabolic process (GO:0000957)

Parent pathway: Metabolism of RNA
Sub-pathways:
- FASTK family proteins regulate processing and stability of mitochondrial RNAs

The human mitochondrial genome encodes two rRNAs, 22 tRNAs, and 13 proteins. The mitochondrial genome is transcribed from two divergent promoters into two large precursor RNAs, one from each strand, that are endonucleolytically processed into individual mRNAs, tRNAs, and rRNAs (Mercer et al. 2011, reviewed in Barchiesi and Vascotto 2019, Jedynak-Slyvka et al. 2021, Rackham and Filipovska 2022). Heavy strand (H-strand) DNA is significantly more G-rich than light strand (L-strand) DNA. Transcripts from the H-strand encode eight monocistronic mRNAs, two bicistronic mRNAs (MT-ATP8/6 and MT-ND4L/4), 14 tRNAs, and two rRNAs. Transcripts from the L‑strand encode only one mRNA (MT‑ND6), one long non-coding RNA (lncRNA), lncND6, which is antisense to MT-ND6, and eight tRNAs, and two long non-coding RNAs designated as lncND5, and lncCyt b RNA that are antisense to the coding mRNAs MT-ND5 and MT-CYB (CYTB, MT-Cytb) (Rackham et al. 2011). The L-strand and H-strand transcripts are complementary and, therefore, have the potential to form large double-stranded RNAs (dsRNAs), yet very little dsRNA is observed in wild-type mitochondria.
Both dsRNAs and normal mRNAs, tRNAs, and rRNAs are hydrolyzed by the SUPV3L1:PNPT1 complex, called the degradosome, which is located mostly in mitochondrial RNA granules (MRGs) adjacent to the DNA-containing nucleoid (reviewed in Borowski et al. 2010, Rorbach and Minczuk 2012, Kotrys and Szczesny 2019, Rackham and Filipovska 2022). Degradation appears to occur in subregions of MRGs called D-foci (Borowski et al. 2013, Van Haute et al. 2015). SUPV3L1 is a helicase that unwinds double-stranded RNA (Shu et al. 2004, Wang et al. 2009, Dhir et al. 2018, Jain et al. 2022) to provide single-stranded substrate to the PNPT1 exonuclease (Wang et al. 2009, Lin et al. 2012). Additionally, G quadruplex structures in a subset of RNAs are unwound by GRSF1 to provide substrates to the SUPV3L1:PNPT1 complex (Antonicka et al. 2013, Pietras et al. 2018). However, other RNAs are stabilized by GRSF1 (Antonicka et al. 2013). The PNPT1 3'-5' exonuclease hydrolyzes RNAs to yield 4-5 nucleotide "nanoRNAs" which are further hydrolyzed to mononucleotides by the REXO2 dimer (Bruni et al. 2013, Szewczyk et al. 2020).
Degradation of mitochondrial RNAs is regulated by RNA-binding proteins: FASTK, FASTKD1-5, and the SLIRP:LRPPRC complex (Sasarman et al. 2010, Chujo et al. 2021, Ruzzenente et al. 2012, Jourdain et al. 2017, Siira et al. 2017, reviewed in Rackham and Filipovska 2022). SLIRP:LRPPRC binds throughout the mitochondrial transcriptome, including 12S rRNA, 16S rRNA, and 13 mRNAs, and acts to stabilize RNA structures, inhibit hybridization of complementary RNAs, and extend the half-lives of RNAs (Sasarman et al. 2010, Chujo et al. 2012, Siira et al. 2017). Fas-activated serine/threonine kinase (FASTK) and its homologs FASTKD1-5 bind particular mitochondrial RNAs and affect their stability and processing (reviewed in Jourdain et al. 2017, Rackham and Filipovska 2022).
PMID: 22642575, 19509288, 31064115, 29146908, 21854988, 26016801, 29967381, 20117077, 22028365, 35459860, 30525095, 23741365, 22210891, 22045337, 23473033, 15096047, 32365187, 29036396, 34360765, 20200222, 22661577, 31861673